hanpo-GEM: Fructose and mannose metabolism
Organism: Ogataea polymorpha
19 reactions and 28 genes.

- D-fructose 1-phosphate ⇌ D-glyceraldehyde + dihydroxyacetone phosphate in the cytoplasm. D-fructose 1-phosphate D-glyceraldehyde-3-phosphate-lyase (EC 4.1.2.13), encoded by Hanpo2_100096.
- D-fructose 1,6-bisphosphate ⇌ dihydroxyacetone phosphate + glyceraldehyde 3-phosphate in the cytoplasm. fructose-bisphosphate aldolase (EC 4.1.2.13), encoded by Hanpo2_100096. PMID 8435847.
- sedoheptulose 1,7-bisphosphate ⇌ D-erythrose 4-phosphate + dihydroxyacetone phosphate in the cytoplasm. sedoheptulose 1,7-bisphosphate D-glyceraldehyde-3-phosphate-lyase (EC 4.1.2.13), encoded by Hanpo2_100096.
- dihydroxyacetone phosphate ⇌ glyceraldehyde 3-phosphate in the cytoplasm. triose-phosphate isomerase (EC 5.3.1.1), encoded by Hanpo2_44849. PMID 6759603.
- D-glucitol + NAD → D-fructose + H+ + NADH in the cytoplasm. D-sorbitol dehydrogenase (D-fructose producing) (EC 1.1.1.14), encoded by Hanpo2_103565 or Hanpo2_23093.
- ATP + D-fructose → ADP + D-fructose 6-phosphate + H+ in the cytoplasm. hexokinase (D-fructose:ATP) (EC 2.7.1.1), encoded by Hanpo2_51058 or Hanpo2_99403.
- ATP + D-fructose 6-phosphate → ADP + beta-D-fructose 2,6-bisphosphate + H+ in the cytoplasm. 6-phosphofructo-2-kinase (EC 2.7.1.105), encoded by Hanpo2_101391 or Hanpo2_15228 or Hanpo2_81191.
- beta-D-fructose 2,6-bisphosphate + H2O → D-fructose 6-phosphate + phosphate in the cytoplasm. fructose-2,6-bisphosphate 2-phosphatase (EC 3.1.3.46), encoded by Hanpo2_101391 or Hanpo2_15228 or Hanpo2_15957 or Hanpo2_81191.
- D-mannose 6-phosphate ⇌ D-fructose 6-phosphate in the cytoplasm. mannose-6-phosphate isomerase (EC 5.3.1.8), encoded by Hanpo2_89623.
- ATP + D-fructose 6-phosphate → ADP + D-fructose 1,6-bisphosphate + H+ in the cytoplasm. phosphofructokinase (EC 2.7.1.11), encoded by (Hanpo2_15722 or Hanpo2_16992) or ((Hanpo2_15722 or Hanpo2_16992) and (Hanpo2_15722 or Hanpo2_16992)). PMID 3007939.
- D-fructose 1,6-bisphosphate + H2O → D-fructose 6-phosphate + phosphate in the cytoplasm. fructose-bisphosphatase (EC 3.1.3.11), encoded by Hanpo2_16585.
- D-mannitol + NADP(+) ⇌ D-fructose + H+ + NADPH in the cytoplasm. mannitol dehydrogenase (EC 1.1.1.138), encoded by Hanpo2_10145 or Hanpo2_16476 or Hanpo2_17415 or Hanpo2_17525 or Hanpo2_24623 or Hanpo2_50649 or Hanpo2_51399 or Hanpo2_52588 or Hanpo2_83819.
- ATP + glycerone → ADP + dihydroxyacetone phosphate + H+ in the cytoplasm. dihydroxyacetone kinase (EC 2.7.1.28, 2.7.1.29), encoded by Hanpo2_100799 or Hanpo2_50813.
- ATP + D-glucose → ADP + D-glucose 6-phosphate + H+ in the cytoplasm. hexokinase (D-glucose:ATP) (EC 2.7.1.1, 2.7.1.2), encoded by Hanpo2_51058 or Hanpo2_99403. PMID 6394965.
- ATP + D-mannose → ADP + D-mannose 6-phosphate + H+ in the cytoplasm. hexokinase (D-mannose:ATP) (EC 2.7.1.1), encoded by Hanpo2_51058 or Hanpo2_99403.
- D-mannose 1-phosphate ⇌ D-mannose 6-phosphate in the cytoplasm. phosphomannomutase (EC 5.4.2.8), encoded by Hanpo2_90468.
- L-glucitol + NAD → H+ + L-sorbose + NADH in the cytoplasm. L-sorbitol dehydrogenase (L-sorbose-producing) (EC 1.1.1.14), encoded by Hanpo2_103565 or Hanpo2_23093.
- D-mannose 1-phosphate + GTP + H+ → diphosphate + GDP-alpha-D-mannose in the cytoplasm. mannose-1-phosphate guanylyltransferase (EC 2.7.7.13), encoded by Hanpo2_92206 or OLD_rhto_RHTO0S_05e02982g.
- ATP + sedoheptulose 7-phosphate → ADP + H+ + sedoheptulose 1,7-bisphosphate in the cytoplasm. phosphofructokinase (s7p) (EC 2.7.1.11), encoded by (Hanpo2_15722 or Hanpo2_16992) or ((Hanpo2_15722 or Hanpo2_16992) and (Hanpo2_15722 or Hanpo2_16992)).